Curated chemical-gene interactions, Comparative Toxicogenomics Database
Organism: Rattus norvegicus

Effects on cell and tissue processes:
- the compound inhibits the reaction [Calcimycin results in increased histamine secretion mediated by immunoglobulin], in Mast Cells (PMID 6202531)
- the compound inhibits the reaction [potassium superoxide results in increased histamine secretion mediated by immunoglobulin], in Peritoneum, Mast Cells (PMID 10969723)
- the compound results in decreased histamine secretion mediated by immunoglobulin, in Mast Cells (PMID 1970735, 2413739)
- the compound results in decreased histamine secretion mediated by immunoglobulin, in Basophils, Cell Line, Tumor (PMID 15240993)
- Calcium inhibits the reaction [the compound inhibits the reaction [Calcimycin results in increased histamine secretion mediated by immunoglobulin]], in Mast Cells (PMID 6202531)

Compound: azelastine (MeSH C020976)
